4-Chloro-alpha-[4-[2-(diethylamino)ethoxy]phenyl]-alpha-phenylbenzeneethanol
KEGG compound C15067

Properties
* Formula: C26H30ClNO2
* Exact mass: 423.1965
* Mol weight: 423.97

Cross-references
* PubChem: 17396064
* ChEBI: 79587
* NIKKAJI: J2.792.297J
